Selenocysteinyl-tRNA(Sec) biosynthesis in Sulfurovum sp. (strain NBC37-1)

Class: Aminoacyl-tRNA biosynthesis

Sub-pathway: L-seryl-tRNA(Sec) from L-serine and tRNA(Sec)
Step 1 of 1: Serine--tRNA ligase, gene serS (SUN_1957), UniProt A6QBP2, EC 6.1.1.11
  tRNA(Ser) + L-serine + ATP = L-seryl-tRNA(Ser) + AMP + diphosphate + H(+) [RHEA:12292]
  tRNA(Sec) + L-serine + ATP = L-seryl-tRNA(Sec) + AMP + diphosphate + H(+) [RHEA:42580]
  Location: Cytoplasm
  Evidence for the pathway: by sequence model
